phaseic acid reductase (3-hydroxy-3-methylglutaryl-CoA transporter, ?, UniProt Z0Z000)

Organism: not recorded

Function
3-hydroxy-3-methylglutaryl-CoA transporter is a predicted transporter localized to the mitochondria inner membrane that is theorized to import 3-hydroxy-3-methylglutaryl-CoA into the mitochondrial matrix from the cytosol.

Reactions catalysed
phaseic acid + reduced electron acceptor => Dihydrophaseic acid + oxidized electron acceptor